A human disease entry

## Genes
- PEPD (peptidase D)

Name of this disease: Prolidase deficiency
KEGG disease H01119
Category: Inherited metabolic disorder

Prolidase deficiency (PD) is a severe autosomal recessive disorder due to the lack of prolidase (EC:3.4.13.9), a peptidase with a preference for Xaa-Pro dipeptide substrates that participates in collagen metabolism and in the terminal degradation of endogenous and dietary proteins. It typically begins in childhood and common symptoms include chronic intractable skin ulcerations and mental retardation. Mutations in prolidase gene causing the reduction or the loss of prolidase activity are responsible for PD.

## Classification
- Human diseases in ICD-11 classification > 05 Endocrine, nutritional or metabolic diseases > Metabolic disorders > Inborn errors of metabolism > 5C50  Inborn errors of amino acid or other organic acid metabolism

## Cross-references
- ICD-11: 5C50.F0
- MeSH: D056732
- OMIM: 170100

## References
- Lupi A et al. Human prolidase and prolidase deficiency: an overview on the characterization of the enzyme involved in proline recycling and on the effects of its mutations. Amino Acids 35:739-52 (2008) doi:10.1007/s00726-008-0055-4
- Viglio S et al. The role of emerging techniques in the investigation of prolidase deficiency: from diagnosis to the development of a possible therapeutical approach. J Chromatogr B Analyt Technol Biomed Life Sci 832:1-8 (2006) doi:10.1016/j.jchromb.2005.12.049
